Caption: TA biosynthetic pathway from the C4/C5 cleavage of Asc. The carbon atoms in each molecule were indexed according to the numbering in Asc. VvL-IdnDH catalyzing the conversion of l-idonic acid to 5-keto-d-gluconic acid was characterized previously by DeBolt et al. (). Vv2KGR responsible for the conversion of 2-keto-l-gulonic acid to l-idonic acid was identified in the present study.
Paper: An aldo-keto reductase with 2-keto-l-gulonate reductase activity functions in l-tartaric acid biosynthesis from vitamin C in Vitis vinifera. Yong Jia, et al. J Biol Chem. 2019 Nov 1;294(44):15932-15946. PMC6827314, Figure 1
Pathway figure: TA biosynthetic pathway from the C4/C5 cleavage of Asc
